RHEA:69588: inosine + UMP = uridine + IMP

Left side:
- inosine: CHEBI:17596; formula C10H12N4O5, charge 0; SMILES OC[C@H]1O[C@@H](n2cnc3c(O)ncnc32)[C@H](O)[C@@H]1O
- UMP [uridine 5'-monophosphate(2−)]: CHEBI:57865; formula C9H11N2O9P, charge -2; SMILES O=c1ccn([C@@H]2O[C@H](COP(=O)([O-])[O-])[C@@H](O)[C@H]2O)c(=O)[nH]1
Right side:
- uridine: CHEBI:16704; formula C9H12N2O6, charge 0; SMILES O=c1ccn([C@@H]2O[C@H](CO)[C@@H](O)[C@H]2O)c(=O)[nH]1
- IMP [IMP(2−)]: CHEBI:58053; formula C10H11N4O8P, charge -2; SMILES O=c1[nH]cnc2c1ncn2[C@@H]1O[C@H](COP(=O)([O-])[O-])[C@@H](O)[C@H]1O
Reaction SMILES (left to right): OC[C@H]1O[C@@H](N2C=NC3=C(O)N=CN=C32)[C@H](O)[C@@H]1O.O=C1C=CN([C@@H]2O[C@H](COP(=O)([O-])[O-])[C@@H](O)[C@H]2O)C(=O)N1>>O=C1C=CN([C@@H]2O[C@H](CO)[C@@H](O)[C@H]2O)C(=O)N1.O=C1NC=NC2=C1N=CN2[C@@H]1O[C@H](COP(=O)([O-])[O-])[C@@H](O)[C@H]1O
Status: approved, chemically balanced.

Enzymes curated in Swiss-Prot (8 proteins, 8 organisms):
- Bos taurus (Bovine): NT5C2, Cytosolic purine 5'-nucleotidase (O46411; experimental; PMID:8031149, PMID:9371705)
- Homo sapiens (Human): NT5C2, Cytosolic purine 5'-nucleotidase (P49902; experimental; PMID:1659319, PMID:9371705)
- Gallus gallus (Chicken): NT5C2, Cytosolic purine 5'-nucleotidase (Q5ZIZ4; by similarity)
- Mus musculus (Mouse): Nt5c2, Cytosolic purine 5'-nucleotidase (Q3V1L4; by similarity)
- Pongo abelii (Sumatran orangutan) (Pongo pygmaeus abelii): NT5C2, Cytosolic purine 5'-nucleotidase (Q5RA22; by similarity)
- Rattus norvegicus (Rat): Nt5c2, Cytosolic purine 5'-nucleotidase (D3ZMY7; by similarity)
- Xenopus laevis (African clawed frog): nt5c2, Cytosolic purine 5'-nucleotidase (Q6DKB0; by similarity)
- Xenopus tropicalis (Western clawed frog) (Silurana tropicalis): nt5c2, Cytosolic purine 5'-nucleotidase (Q5EBF1; by similarity)

Literature: PMID:9371705, PMID:8031149, PMID:1659319
